Variant: IRF9 mutation
KEGG variant 10379v1, Homo sapiens
Type: Loss of function
Gene: IRF9  interferon regulatory factor 9 isoform 2

Variations:
  mutations; OmimVar: 147574

Networks:
  JAK-STAT signaling (nt06518)
  Necroptosis (nt06527)

Diseases:
  Disorders of innate immunity (H02525)

References:
  Bravo Garcia-Morato M et al. Impaired control of multiple viral infections in a family with complete IRF9 deficiency. J Allergy Clin Immunol 144:309-312.e10 (2019) doi:10.1016/j.jaci.2019.02.019
